glutathionyl 4-hydroxy-2-nonenal conjugate
Mus musculus, Comparative Toxicogenomics Database, MeSH C524061

Glutathionyl 4-hydroxy-2-nonenal conjugate results in increased phosphorylation of protein:
- Prkca, Prkcq, Prkcz (PMID 24021941)

Interactions in context:
- (5-formylfuran-2-yl)methyl 4-hydroxy-2-methylenebutanoate inhibits the reaction [glutathionyl 4-hydroxy-2-nonenal conjugate results in increased phosphorylation of PRKCA protein] (PMID 24021941)
- (5-formylfuran-2-yl)methyl 4-hydroxy-2-methylenebutanoate inhibits the reaction [glutathionyl 4-hydroxy-2-nonenal conjugate results in increased phosphorylation of PRKCQ protein] (PMID 24021941)
